9 reactions in ModelSEED biochemistry, ordered through shared intermediates.

1. rxn01722 | Bilirubin:NAD+ oxidoreductase | NAD + Bilirubin <=> NADH + H+ + Biliverdin | EC 1.3.1.24
2. rxn01723 | Bilirubin:NADP+ oxidoreductase | NADP + Bilirubin <=> NADPH + H+ + Biliverdin | EC 1.3.1.24
3. rxn19234 | bilirubin:NAD(P)+ oxidoreductase | Bilirubin + NAD-P-OR-NOP <=> H+ + Biliverdin + NADH-P-OR-NOP | EC 1.3.1.24
4. rxn19885 | heme oxygenase (decyclizing) | 3 O2 + Heme + 2 H+ + 3 Donor-H2 <=> 3 H2O + CO + Biliverdin + Fe+2 + 3 Acceptor | EC 1.14.99.3
5. rxn40696 | unnamed reaction | UDPglucuronate + Bilirubin <=> UDP + C8-beta-glucuronosyl-bilirubin-IX alpha | EC 2.4.1.17; dG'0 3.6 +/- 0.7 kcal/mol (eQuilibrator)
6. rxn44754 | unnamed reaction | UDPglucuronate + C8-beta-glucuronosyl-bilirubin-IX alpha <=> UDP + Bilirubin-bisglucuronoside | dG'0 3.6 +/- 0.7 kcal/mol (eQuilibrator)
7. rxn46706 | unnamed reaction | UDPglucuronate + Bilirubin-glucuronoside <=> UDP + Bilirubin-bisglucuronoside | dG'0 3.6 +/- 0.7 kcal/mol (eQuilibrator)
8. rxn43079 | unnamed reaction | UDPglucuronate + Bilirubin <=> UDP + Bilirubin-glucuronoside | dG'0 3.6 +/- 0.7 kcal/mol (eQuilibrator)
9. rxn48433 | unnamed reaction | 3 O2 + Heme + 3 Reduced flavin <=> 3 H2O + CO + Biliverdin + Fe+2 + 3 Flavin | EC 1.14.14.18

The MetaCyc pathway above is heme degradation I.
Classes: Heme Degradation; Tetrapyrrole Degradation; Cofactor, Prosthetic Group, Electron Carrier Degradation; Degradation/Utilization/Assimilation